# NDP + H2O <=> Nucleoside 5'-phosphate + Orthophosphate
KEGG reaction R10442

[Equation]
NDP + H2O <=> Nucleoside 5'-phosphate + Orthophosphate

[Compounds]
  H2O (C00001, H2O)
  Orthophosphate (C00009, H3PO4)
  NDP (C00454, C5H11O10P2R)
  Nucleoside 5'-phosphate (C01117, C5H10O7PR)

[Substrate-product pairs]
  NDP / Nucleoside 5'-phosphate (RC00002)

[Enzymes]
  apyrase (EC 3.6.1.5)

[Comment]
  second step of two-step reaction (see R10443, R02319+R10442)

[Cross-references]
  RHEA: 36802
